microRNA: hsa-miR-129-5p
Species: Homo sapiens
Database: DIANA-TarBase

Experimentally supported targets (151):
ITGA5, NCKAP1, MTDH, RNF213, SRGAP1, SUCLG2, DOCK10, KMT2D, CELF1, PHF3, LANCL1, STC2, CNIH1, RBBP6, NOL4L, USP37, RBMS1, CTSH, METTL15, GSPT1, USP42, SOX4, SLF2, SPTY2D1, GSK3B,
HOOK1, TIMP2, ROCK1, SMARCA5, ADNP, ALAS1, RAB3B, SULF2, RTF1, CAPN2, SENP5, LRRC1, DDX18, PTPRM, ZBTB1, STAU1, CBX3, YTHDC1, RRM2B, PDGFC, ARID3A, JMJD1C, AHNAK, HNRNPK, MAP3K7,
PLOD2, GLRX2, MEIS2, ARSK, VAMP4, SPIRE1, CCT7, RHBDD1, DDX6, HSPA9, SKIC3, ADAR, POLR3B, RPL18, DCN, DEPDC1, PTEN, RPL26, IST1, MFAP3L, INHBA, BCL2A1, ZBTB20, UGCG, CSDE1,
ZNF281, VPS26A, JARID2, CTCF, GOLGB1, AMOTL2, CFTR, RALGAPA2, EPAS1, AHCTF1, JMY, MON2, AHDC1, BLOC1S5-TXNDC5, SPATA2, SLC25A12, PTGS2, BOD1L1, SCG2, NEK1, CAPN7, H2AC11, WNT5A, GLYR1, NF1,
CBX6, SMC4, DDX3X, ILRUN, TTC3, TMEM43, TRIO, REST, TXNDC15, CLIC6, SPARC, RAPGEF2, HEATR1, ZNF644, SNRPD3, PNRC1, PERP, CCND1, CCDC14, SMC5, TANC2, DNAH7, IGF1R, USP44, PRSS23,
WDR25, PNPLA8, FAM222A, GSE1, ZNFX1, CHD9, COL1A1, DUSP26, ZNF83, DCTN4, TTN, LARP1, SUGP2, KARS1, EPRS1, B4GAT1, CEP95, SLC16A12, AGO3, FADS1, CAST, SOD2, PLEKHA1, NFIL3, NT5E,
SLC6A6
